Possible Homo sapiens genes, matched automatically to the figure's text: AKR1C4, GZMB, POLR3K, HBA1, HBA2, HBB, HBD, HBE1, HBG1, HBG2, HBM, HBQ1, HBZ, IK, CD163, AFF1, LRP1

Caption: Comparison of iron acquisition, storage, and use by select pathogenic fungi and mammals. Pathogenic fungi have evolved methods of iron acquisition to facilitate growth in the host, including host-heme utilization, siderophore iron scavenging, and the reductive iron assimilation pathway, which includes ferric reductase, iron permease, and ferroxidase. Fungi store iron in vacuoles or specific storage siderophores. Mammals primarily obtain iron through dietary sources, but recycling strategies include senescent erythrocyte endocytosis and heme/hemoglobin recycling through CD91 and CD163, respectively. Mammals regulate iron through transferrin and ferritin, which can prevent iron from being used by microbes, although fungal siderophores have been shown to be able to scavenge iron from transferrin
Paper: Iron acquisition strategies in pathogenic fungi. Kathryn Takemura, et al. mBio. 2025 Jun;16(6). PMC12153323, F1
Pathway figure: Comparison of iron acquisition, storage, and use by select pathogenic fungi and mammals
